Function and regulation of tumor necrosis factor receptor-associated factor (TRAF)6 in MyD88 signaling pathway
Tumor Necrosis Factor Receptor-Associated Factor Regulation of Nuclear Factor κB and Mitogen-Activated Protein Kinase Pathways. Jian-Hong Shi, et al. Front Immunol. 2018;9:1849. PMC6094638, Figure 1

The function and regulation of tumor necrosis factor receptor-associated factor (TRAF)6 in MyD88 signaling pathway. Upon stimulation with IL-1 or toll-like receptor (TLR) ligands, MyD88 recruits IL-1R-associated kinases (IRAKs) (including IRAK1, IRAK2, and IRAK4) and TRAF6 to assemble a MyD88 signaling complex. Once activated in the MyD88 complex, TRAF6 functions as an E3 ubiquitin ligase that catalyzes the synthesis of K63-linked polyubiquitin chains conjugated to itself or NF-κB essential modulator (NEMO) or existing as free ubiquitin chains. The self-ubiquitinated TRAF6 recruits the ubiquitin-dependent kinase transforming growth factor beta-activated kinase 1 (TAK1) and its downstream kinase IκB kinase (IKK) to assemble a signaling complex that facilitates TAK1 and IKK activation. This process requires the TAK1 regulatory subunit TAB 2 (or TAB 3) and the IKK regulatory subunit NEMO, both have ubiquitin-binding functions. Activated TAK1 mediates activation of IKK and mitogen-activated protein kinases (MAPKs), which further activate nuclear factor κB (NF-κB) (RelA- and c-Rel-containing complexes) and AP1. TRAF6 mediated NEMO ubiquitination also contributes to the activation of IKK and NF-κB. Several DUBs have been shown to negatively regulate TRAF6 function through deconjugation of its K63 polyubiquitin chains.

Possible Homo sapiens genes, matched automatically to the figure's text: MYD88, CYLD, TRAF6, OTUD7B, USP4, TAB1, TAB2, TAB3, USP20, MYSM1
